MNXR148313: Bile acid Coenzyme A: amino acid N-acyltransferase

Reaction: choloyl-CoA (MNXM1104082) + glycine (MNXM29) = glycocholate (MNXM1371202) + H(+) (MNXM1) + CoA (MNXM727276)
Mass and charge balanced.
Compounds:
- choloyl-CoA (MNXM1104082; chebi:57373), C45H70N7O20P3S, charge -4, SMILES C[C@H](CCC(=O)SCCNC(=O)CCNC(=O)[C@H](O)C(C)(C)COP(=O)([O-])OP(=O)([O-])OC[C@H]1O[C@@H](N2C=NC3=C2N=CN=C3N)[C@H](O)[C@@H]1OP(=O)([O-])[O-])[C@H]1CC[C@H]2[C@@H]3[C@H](O)C[C@@H]4C[C@H](O)CC[C@]4(C)[C@H]3C[C@H](O)[C@]12C
- glycine (MNXM29; chebi:57305), C2H5NO2, charge 0, SMILES [NH3+]CC(=O)[O-]
- glycocholate (MNXM1371202; chebi:29746), C26H42NO6, charge -1, SMILES C[C@H](CCC(=O)NCC(=O)[O-])[C@H]1CC[C@H]2[C@@H]3[C@H](O)C[C@@H]4C[C@H](O)CC[C@]4(C)[C@H]3C[C@H](O)[C@]12C
- H(+) (MNXM1; mnx:PROTON), H, charge 1, SMILES [H+]
- CoA (MNXM727276; chebi:57287), C21H32N7O16P3S, charge -4, SMILES CC(C)(COP(=O)([O-])OP(=O)([O-])OC[C@H]1O[C@@H](N2C=NC3=C2N=CN=C3N)[C@H](O)[C@@H]1OP(=O)([O-])[O-])[C@@H](O)C(=O)NCCC(=O)NCCS
EC numbers: 2.3.1.65 (bile acid-CoA:amino acid N-acyltransferase)

The same reaction in each source database:
- BiGG BAAT1x (Bile acid Coenzyme A: amino acid N-acyltransferase): Coenzyme A + Glycocholate = Choloyl-CoA(4-) + Glycine
- BiGG r0629 (Choloyl-CoA:glycine N-choloyltransferase Bile acid biosynthesis / Taurine and hypotaurine metabolism): Coenzyme A + Glycocholate = Glycine + Choloyl-CoA(4-)
- KEGG R03718 (choloyl-CoA:glycine N-choloyltransferase): Choloyl-CoA + Glycine <=> CoA + Glycocholate
- MetaCyc GLYCINE-N-CHOLOYLTRANSFERASE-RXN: choloyl-CoA + glycine => H+ + glycocholate + coenzyme A
- Rhea 14001: choloyl-CoA + glycine = glycocholate + CoA + H(+)
- SABIO-RK 3479: Glycine + Choloyl-CoA = Coenzyme A + Glycocholate
- ModelSEED rxn02638 (Choloyl-CoA:glycine N-choloyltransferase; BACAT; BAT; R03718; amino acid N-choloyltransferase; bile acid-CoA:amino acid N-acyltransferase; choloyl-CoA:glycine N-choloyltransferase; cholyl-CoA glycine-taurine N-acyltransferase; cholyl-CoA:taurine N-acyltransferase; glycine N-choloyltransferase; glycine-taurine N-acyltransferase): Glycine + Choloyl-CoA = CoA + H+ + Glycocholate
- ModelSEED rxn19858 (glycine-taurine N-acyltransferase; BACAT; BAT; Choloyl-CoA:glycine N-choloyltransferase; GLYCINE-N-CHOLOYLTRANSFERASE-RXN.x; amino acid N-choloyltransferase; bile acid-CoA:amino acid N-acyltransferase; choloyl-CoA:glycine N-choloyltransferase; cholyl-CoA glycine-taurine N-acyltransferase; cholyl-CoA:taurine N-acyltransferase; glycine N-choloyltransferase): Glycine + Choloyl-CoA = CoA + H+ + Glycocholate
- VMH BAAT1x: Glycine + choloyl-CoA(4-) => Coenzyme A + glycocholate
- VMH r0629: Glycine + choloyl-CoA(4-) => Coenzyme A + glycocholate
